Involvement of pfaat1 haplotypes in CQ resistance

Organism: Plasmodium falciparum 3D7
Source: Malaria Parasite Metabolic Pathways (MPMP)

Category: Biochemistry > Amino acid metabolism

Proteins in the map:
- PF3D7_0629500: amino acid transporter aat1
- PF3D7_0709000: chloroquine resistance transporter
